Organism: Homo sapiens
Source: CollecTRI2
Regulator class: DNA-binding transcription factor
Content: signed links from curated resources and from text mining of abstracts (ExTRI2); counts in brackets are statements of an increase or a decrease

Activated targets (1):
- SHH (sonic hedgehog signaling molecule): ExTRI2 (5 up, 0 down); PMID 9409670, 10199962, 19108020

Repressed targets (2):
- PITX2 (paired like homeodomain 2): ExTRI2; PMID 21550054
- FGF10 (fibroblast growth factor 10): ExTRI2; PMID 21550054

Regulator: HOXD12 (homeobox D12)
